A KEGG ortholog group

Functional classification:
* KEGG Orthology (KO) > Not Included in Pathway or Brite > Unclassified: metabolism > Enzymes with EC numbers
* Enzymes > 2. Transferases > 2.4  Glycosyltransferases > 2.4.1  Hexosyltransferases > 2.4.1.390  this ortholog

Name of this ortholog: 4,3-alpha-glucanotransferase
KEGG ortholog K26285
Symbol: gtfB
EC: 2.4.1.390

Cross-references:
* CAZy: GH70

References:
* Gangoiti J et al. 4,3-alpha-Glucanotransferase, a novel reaction specificity in glycoside hydrolase family 70 and clan GH-H. Sci Rep 7:39761 (2017) doi:10.1038/srep39761
